UBE2V1P2 (Homo sapiens): relations recorded in Comparative Toxicogenomics Database
This database curates links between chemicals and genes. Its gene-to-gene pairs are inferred by rule, often only because both genes are linked to the same chemical, so the cited papers may not show a direct effect.

UBE2V1P2 has its expression controlled by NAT10 [PMID 35877022].